Caption: Scheme showing the essential functions of Notch in blood and vascular cell types (a) Osteocyte Dll/Jag-induced Notch signaling in hematopoietic stem cells (HSCs) is involved in their generation and self-renewal in the adult. (b) Notch signaling pathway is required for endothelial progenitor cells (EPCs) development and function. EPCs from bone marrow niches will, in response to Notch, differentiate in endothelial cells (ECs) and populate sites of ischemia participating in vascularization. (c) Schematic representation of a growing blood vessel. In angiogenesis, Notch ligand DLL4 is upregulated in response to VEGF/VEGFR2 signaling in tip cells, that are specified ECs (dark yellow) capable of sprouting by extending filopodia. Upregulated DLL4 in tip cells activates Notch in the neighbor stalk ECs (light yellow) inhibiting their sprouting capacity. Notch activation in stalk cells will result in further DLL4 upregulation, which eventually will activate Notch in adjacent cells. SMCs, covering the endothelium are represented in green. (d) Notch induces arterial specification of ECs by upregulating the expression of arterial markers, such as EphrinB2. The lack of Notch in venous endothelial cells allows the expression of venous markers, such as COUP-TFII. Notch regulates also smooth muscle cell (SMC) differentiation by inducing the expression of SMC-specific markers (e.g., αSMA, SM-MHC, SMα22, and SM calponin).
Paper: Notch Regulation of Hematopoiesis, Endothelial Precursor Cells, and Blood Vessel Formation: Orchestrating the Vasculature. Vincenza Caolo, et al. Stem Cells Int. 2012;2012:805602. PMC3328335, F2
Pathway figure: Scheme showing the essential functions of Notch in blood and vascular cell types (a) Osteocyte Dll/Jag-induced Notch signaling in hematopoietic stem cells (HSCs) is involved in their generation and self-renewal in the adult
